EC 4.2.1.59: 3-hydroxyacyl-[acyl-carrier-protein] dehydratase (part 1 of 2)

Reaction catalysed:
- a (3R)-hydroxyacyl-[ACP] = a (2E)-enoyl-[ACP] + H2O
Other names: (3R)-3-hydroxyoctanoyl-[acyl-carrier-protein] hydro-lyase; 3-hydroxyoctanoyl-[acyl-carrier-protein] dehydratase; beta-hydroxyoctanoyl-ACP-dehydrase; beta-hydroxyoctanoyl-acyl carrier protein dehydrase; beta-hydroxyoctanoyl thioester dehydratase; D-3-hydroxyoctanoyl-[acyl carrier protein] dehydratase
Comments:
- This enzyme is responsible for the dehydration step of the dissociated (type II) fatty-acid biosynthesis system that occurs in plants and bacteria.
- The enzyme uses fatty acyl thioesters of ACP in vivo.
- Different forms of the enzyme may have preferences for substrates with different chain length.
- For example, the activity of FabZ, the ubiquitous enzyme in bacteria, decreases with increasing chain length.
- Gram-negative bacteria that produce unsaturated fatty acids, such as Escherichia coli, have another form (FabA) that prefers intermediate chain length, and also catalyzes EC 5.3.3.14.
- Despite the differences both forms can catalyze all steps leading to the synthesis of palmitate (C16:0).
- FabZ, but not FabA, can also accept unsaturated substrates.
- Formerly EC 4.2.1.58, EC 4.2.1.60 and EC 4.2.1.61.
Class: Lyases (EC 4.-.-.-) > Carbon-oxygen lyases (EC 4.2.-.-) > Hydro-lyases (EC 4.2.1.-)
Rhea reactions: a (3R)-hydroxyacyl-[ACP] = a (2E)-enoyl-[ACP] + H2O (RHEA:13097)
Cofactors recorded on its proteins: Zn(2+) (3)
Pathways recorded on its proteins:
- Lipid metabolism; fatty acid biosynthesis (198)
- Secondary metabolite biosynthesis (4)
- Glycolipid biosynthesis; lipid IV(A) biosynthesis; lipid IV(A) from (3R)-3-hydroxytetradecanoyl-[acyl-carrier-protein] and UDP-N-acetyl-alpha-D-glucosamine (3)
- Mycotoxin biosynthesis (2)
- Mycotoxin biosynthesis; aflatoxin biosynthesis (1)
- Mycotoxin biosynthesis; sterigmatocystin biosynthesis (1)
- Mycotoxin biosynthesis; HC-toxin biosynthesis (1)

Swiss-Prot proteins (783 in 602 organisms):
- Acaryochloris marina (strain MBIC 11017): fabZ (B0CD44)
- Acetivibrio thermocellus (strain ATCC 27405 / DSM 1237 / JCM 9322 / NBRC 103400 / NCIMB 10682 / NRRL B-4536 / VPI 7372) (Clostridium thermocellum): fabZ (A3DIP5)
- Acidiphilium cryptum (strain JF-5): fabZ (A5G1A8)
- Acidovorax sp. (strain JS42): fabZ (A1W907)
- Acinetobacter baumannii (strain ATCC 17978 / DSM 105126 / CIP 53.77 / LMG 1025 / NCDC KC755 / 5377): fabZ (A3M649)
- Acinetobacter baylyi (strain ATCC 33305 / BD413 / ADP1): fabZ (Q6FCG4)
- Actinobacillus pleuropneumoniae serotype 3 (strain JL03): fabA (B0BTG8), fabZ (B0BTR2)
- Actinobacillus pleuropneumoniae serotype 5b (strain L20): fabA (A3N3I3), fabZ (A3MZC6)
- Actinobacillus pleuropneumoniae serotype 7 (strain AP76): fabA (B3H2V8), fabZ (B3H0S2)
- Actinobacillus succinogenes (strain ATCC 55618 / DSM 22257 / CCUG 43843 / 130Z): fabA (A6VPA5), fabZ (A6VQJ7)
- Aeromonas hydrophila subsp. hydrophila (strain ATCC 7966 / DSM 30187 / BCRC 13018 / CCUG 14551 / JCM 1027 / KCTC 2358 / NCIMB 9240 / NCTC 8049): fabZ (A0KHH4)
- Aeromonas salmonicida (strain A449): fabZ (A4SQH1)
- Afipia carboxidovorans (strain ATCC 49405 / DSM 1227 / KCTC 32145 / OM5) (Oligotropha carboxidovorans): fabA (B6JCR2)
- Agrobacterium fabrum (strain C58 / ATCC 33970) (Agrobacterium tumefaciens (strain C58)): fabA (Q7D235), fabZ (Q8UFL4)
- Albidiferax ferrireducens (strain ATCC BAA-621 / DSM 15236 / T118) (Rhodoferax ferrireducens): fabZ (Q21WX9)
- Alcanivorax borkumensis (strain ATCC 700651 / DSM 11573 / NCIMB 13689 / SK2): fabA (Q0VRB5), fabZ (Q0VQE6)
- Aliarcobacter butzleri (strain RM4018) (Arcobacter butzleri): fabZ (A8EWV6)
- Aliivibrio fischeri (strain ATCC 700601 / ES114) (Vibrio fischeri): fabA (Q5E5A9), fabZ (Q5E3F0)
- Aliivibrio fischeri (strain MJ11) (Vibrio fischeri): fabA (B5FE24), fabZ (B5F9W5)
- Aliivibrio salmonicida (strain LFI1238) (Vibrio salmonicida (strain LFI1238)): fabA (B6ELS3)
- Alkalilimnicola ehrlichii (strain ATCC BAA-1101 / DSM 17681 / MLHE-1): fabA (Q0A8W4), fabZ (Q0A7J0)
- Alkaliphilus metalliredigens (strain QYMF): fabZ (A6TK84)
- Alkaliphilus oremlandii (strain OhILAs) (Clostridium oremlandii (strain OhILAs)): fabZ (A8MJT5)
- Anaeromyxobacter dehalogenans (strain 2CP-C): fabZ (Q2IPX8)
- Anaeromyxobacter dehalogenans (strain ATCC BAA-258 / DSM 21875 / 2CP-1): fabZ (B8JFW8)
- Anaeromyxobacter sp. (strain Fw109-5): fabZ (A7H9D5)
- Anaeromyxobacter sp. (strain K): fabZ (B4UGV1)
- Anaplasma marginale (strain Florida): fabZ (B9KGV7)
- Anaplasma marginale (strain St. Maries): fabZ (Q5P9S6)
- Anaplasma phagocytophilum (strain HZ): fabZ (Q2GIR2)
- Anoxybacillus flavithermus (strain DSM 21510 / WK1): fabZ (B7GMC9)
- Aquifex aeolicus (strain VF5): fabZ (O66468)
- Arabidopsis thaliana (Mouse-ear cress): MTHD (Q9FJI2)
- Aromatoleum aromaticum (strain DSM 19018 / LMG 30748 / EbN1) (Azoarcus sp. (strain EbN1)): fabZ (Q5NZG4)
- Aspergillus nidulans (strain FGSC A4 / ATCC 38163 / CBS 112.46 / NRRL 194 / M139) (Emericella nidulans): atnM (Q5AV07), pkiC (A0A1U8QK63), stcK (Q00706)
- Aspergillus oryzae (strain ATCC 42149 / RIB 40) (Yellow koji mold): oryfasB (Q2TXG3)
- Aspergillus parasiticus (strain ATCC 56775 / NRRL 5862 / SRRC 143 / SU-1): aflB (Q8TGA1)
- Azoarcus olearius: fabZ (A1K6R0)
- Azorhizobium caulinodans (strain ATCC 43989 / DSM 5975 / JCM 20966 / LMG 6465 / NBRC 14845 / NCIMB 13405 / ORS 571): fabZ (A8I489)
- Azotobacter vinelandii (strain DJ / ATCC BAA-1303): fabA (C1DLY7), fabZ (C1DST5)
- Bacillus anthracis: fabZ (Q81JE0)
- Bacillus anthracis (strain A0248): fabZ (C3P1B5)
- Bacillus anthracis (strain CDC 684 / NRRL 3495): fabZ (C3LEN8)
- Bacillus cereus (strain 03BB102): fabZ (C1F0K1)
- Bacillus cereus (strain AH187): fabZ (B7HY36)
- Bacillus cereus (strain AH820): fabZ (B7JGJ1)
- Bacillus cereus (strain ATCC 10987 / NRS 248): fabZ (P61451)
- Bacillus cereus (strain ATCC 14579 / DSM 31 / CCUG 7414 / JCM 2152 / NBRC 15305 / NCIMB 9373 / NCTC 2599 / NRRL B-3711): fabZ (Q814Y7)
- Bacillus cereus (strain B4264): fabZ (B7HFH4)
- Bacillus cereus (strain G9842): fabZ (B7IQT1)
- Bacillus cereus (strain Q1): fabZ (B9IRQ9)
- Bacillus cereus (strain ZK / E33L): fabZ (Q630Y5)
- Bacillus cytotoxicus (strain DSM 22905 / CIP 110041 / 391-98 / NVH 391-98): fabZ (A7GV29)
- Bacillus licheniformis (strain ATCC 14580 / DSM 13 / JCM 2505 / CCUG 7422 / NBRC 12200 / NCIMB 9375 / NCTC 10341 / NRRL NRS-1264 / Gibson 46): fabZ (Q65E26)
- Bacillus mycoides (strain KBAB4) (Bacillus weihenstephanensis): fabZ (A9VRC6)
- Bacillus pumilus (strain SAFR-032): fabZ (A8FI72)
- Bacillus subtilis (strain 168): fabZ (P94584)
- Bacillus thuringiensis (strain Al Hakam): fabZ (A0RL73)
- Bacillus thuringiensis subsp. konkukian (strain 97-27): fabZ (Q6HB06)
- Bacillus velezensis (strain DSM 23117 / BGSC 10A6 / LMG 26770 / FZB42) (Bacillus amyloliquefaciens subsp. plantarum): fabZ (A7Z9L0)
- Bacteroides thetaiotaomicron (strain ATCC 29148 / DSM 2079 / JCM 5827 / CCUG 10774 / NCTC 10582 / VPI-5482 / E50): lpxC/fabZ (Q8A015)
- Bartonella bacilliformis (strain ATCC 35685 / KC583 / Herrer 020/F12,63): fabZ (A1USE6)
- Bartonella henselae (strain ATCC 49882 / DSM 28221 / CCUG 30454 / Houston 1) (Rochalimaea henselae): fabZ (Q8VQ22)
- Bartonella quintana (strain Toulouse) (Rochalimaea quintana): fabZ (Q6G1J5)
- Bartonella tribocorum (strain DSM 28219 / CCUG 45778 / CIP 105476 / IBS 506): fabZ (A9ISM5)
- Baumannia cicadellinicola subsp. Homalodisca coagulata: fabA (Q1LT61), fabZ (Q1LSU7)
- Blochmanniella floridana: fabA (Q7U352), fabZ (Q7VRD5)
- Blochmanniella pennsylvanica (strain BPEN): fabA (Q492P4), fabZ (Q493C1)
- Bordetella avium (strain 197N): fabZ (Q2L150)
- Bordetella bronchiseptica (strain ATCC BAA-588 / NCTC 13252 / RB50) (Alcaligenes bronchisepticus): fabZ (Q7WJ83)
- Bordetella parapertussis (strain 12822 / ATCC BAA-587 / NCTC 13253): fabZ (Q7WA49)
- Bordetella pertussis (strain Tohama I / ATCC BAA-589 / NCTC 13251): fabZ (Q7VYB9)
- Bordetella petrii (strain ATCC BAA-461 / DSM 12804 / CCUG 43448 / CIP 107267 / Se-1111R): fabZ (A9INS6)
- Bos taurus (Bovine): FASN (Q71SP7)
- Bradyrhizobium diazoefficiens (strain JCM 10833 / BCRC 13528 / IAM 13628 / NBRC 14792 / USDA 110): fabA (Q89WC3), fabZ (Q89KQ3)
- Bradyrhizobium sp. (strain BTAi1 / ATCC BAA-1182): fabA (A5E877), fabZ (A5EK45)
- Bradyrhizobium sp. (strain ORS 278): fabA (A4YJF9), fabZ (A4YVF6)
- Brucella abortus (strain 2308): fabA (Q2YQQ8), fabZ (Q2YRQ4)
- Brucella abortus (strain S19): fabA (B2S9G5), fabZ (B2S602)
- Brucella abortus biovar 1 (strain 9-941): fabA (Q57A93), fabZ (P0C104)
- Brucella anthropi (strain ATCC 49188 / DSM 6882 / CCUG 24695 / JCM 21032 / LMG 3331 / NBRC 15819 / NCTC 12168 / Alc 37) (Ochrobactrum anthropi): fabA (A6WWV7), fabZ (A6X0K0)
- Brucella canis (strain ATCC 23365 / NCTC 10854 / RM-666): fabA (A9MA02), fabZ (A9M5G5)
- Brucella melitensis biotype 1 (strain ATCC 23456 / CCUG 17765 / NCTC 10094 / 16M): fabA (P64103), fabZ (Q8YHG9)
- Brucella melitensis biotype 2 (strain ATCC 23457): fabA (C0RG54), fabZ (C0RJC1)
- Brucella ovis (strain ATCC 25840 / 63/290 / NCTC 10512): fabA (A5VTB9), fabZ (A5VQS4)
- Brucella suis (strain ATCC 23445 / NCTC 10510): fabA (B0CK19), fabZ (B0CGV0)
- Brucella suis biovar 1 (strain 1330): fabA (P64104), fabZ (Q8G0E4)
- Buchnera aphidicola subsp. Acyrthosiphon pisum (strain 5A): fabZ (B8D935)
- Buchnera aphidicola subsp. Acyrthosiphon pisum (strain Tuc7): fabZ (B8D7D9)
- Buchnera aphidicola subsp. Baizongia pistaciae (strain Bp): fabZ (Q89AN9)
- Buchnera aphidicola subsp. Schizaphis graminum (strain Sg): fabZ (Q8K9S4)
- Burkholderia ambifaria (strain ATCC BAA-244 / DSM 16087 / CCUG 44356 / LMG 19182 / AMMD) (Burkholderia cepacia (strain AMMD)): fabZ (Q0BE26)
- Burkholderia ambifaria (strain MC40-6): fabZ (B1YS63)
- Burkholderia cenocepacia (strain HI2424): fabZ (A0K8D2)
- Burkholderia lata (strain ATCC 17760 / DSM 23089 / LMG 22485 / NCIMB 9086 / R18194 / 383): fabZ (Q39F54)
- Burkholderia mallei (strain ATCC 23344): fabZ (Q62JD5)
- Burkholderia mallei (strain NCTC 10229): fabZ (A2SB84)
- Burkholderia mallei (strain NCTC 10247): fabZ (A3MKT1)
- Burkholderia mallei (strain SAVP1): fabZ (A1V557)
- Burkholderia multivorans (strain ATCC 17616 / 249): fabZ (A9AIM5)
- Burkholderia orbicola (strain AU 1054): fabZ (Q1BHH1)
- Burkholderia orbicola (strain MC0-3): fabZ (B1JUD9)
- Burkholderia pseudomallei (strain 1106a): fabZ (A3NWL9)
- Burkholderia pseudomallei (strain 1710b): fabZ (Q3JR40)
- Burkholderia pseudomallei (strain 668): fabZ (A3NAT6)
- Burkholderia pseudomallei (strain K96243): fabZ (Q63T23)
- Burkholderia thailandensis (strain ATCC 700388 / DSM 13276 / CCUG 48851 / CIP 106301 / E264): fabZ (Q2SWY7)
- Burkholderia vietnamiensis (strain G4 / LMG 22486) (Burkholderia cepacia (strain R1808)): fabZ (A4JF64)
- Caldanaerobacter subterraneus subsp. tengcongensis (strain DSM 15242 / JCM 11007 / NBRC 100824 / MB4) (Thermoanaerobacter tengcongensis): fabZ (Q8RD71)
- Caldicellulosiruptor bescii (strain ATCC BAA-1888 / DSM 6725 / KCTC 15123 / Z-1320) (Anaerocellum thermophilum): fabZ (B9MLD4)
- Caldicellulosiruptor saccharolyticus (strain ATCC 43494 / DSM 8903 / Tp8T 6331): fabZ (A4XJ81)
- Campylobacter concisus (strain 13826): fabZ (A7ZFK2)
- Campylobacter curvus (strain 525.92): fabZ (A7GWE7)
- Campylobacter fetus subsp. fetus (strain 82-40): fabZ (A0RMT3)
- Campylobacter hominis (strain ATCC BAA-381 / DSM 21671 / CCUG 45161 / LMG 19568 / NCTC 13146 / CH001A): fabZ (A7I313)
- Campylobacter jejuni (strain RM1221): fabZ (Q5HWJ3)
- Campylobacter jejuni subsp. doylei (strain ATCC BAA-1458 / RM4099 / 269.97): fabZ (A7H598)
- Campylobacter jejuni subsp. jejuni serotype O:2 (strain ATCC 700819 / NCTC 11168): fabZ (Q9PIM2)
- Campylobacter jejuni subsp. jejuni serotype O:23/36 (strain 81-176): fabZ (A1VXZ7)
- Campylobacter jejuni subsp. jejuni serotype O:6 (strain 81116 / NCTC 11828): fabZ (A8FK62)
- Campylobacter lari (strain RM2100 / D67 / ATCC BAA-1060): fabZ (B9KDS7)
- Candida albicans (Yeast): FAS1 (P34731)
- Carboxydothermus hydrogenoformans (strain ATCC BAA-161 / DSM 6008 / Z-2901): fabZ (Q3A902)
- Caulobacter sp. (strain K31): fabA (B0T7B6), fabZ (B0SZ10)
- Caulobacter vibrioides (strain ATCC 19089 / CIP 103742 / CB 15) (Caulobacter crescentus): fabA (Q9A246), fabZ (Q9A714)
- Caulobacter vibrioides (strain NA1000 / CB15N) (Caulobacter crescentus): fabA (B8GVZ8), fabZ (B8GWR2)
- Cellvibrio japonicus (strain Ueda107) (Pseudomonas fluorescens subsp. cellulosa): fabA (B3PK88), fabZ (B3PBQ9)
- Cereibacter sphaeroides (strain ATCC 17023 / DSM 158 / JCM 6121 / CCUG 31486 / LMG 2827 / NBRC 12203 / NCIMB 8253 / ATH 2.4.1.) (Rhodobacter sphaeroides): fabZ (Q3J2W6)
- Cereibacter sphaeroides (strain ATCC 17025 / ATH 2.4.3) (Rhodobacter sphaeroides): fabZ (A4WUH0)
- Cereibacter sphaeroides (strain ATCC 17029 / ATH 2.4.9) (Rhodobacter sphaeroides): fabZ (A3PJG5)
- Cereibacter sphaeroides (strain KD131 / KCTC 12085) (Rhodobacter sphaeroides): fabZ (B9KRU8)
- Chelativorans sp. (strain BNC1): fabA (Q11BB9), fabZ (Q11II9)
- Chlamydia abortus (strain DSM 27085 / S26/3) (Chlamydophila abortus): fabZ (Q5L724)
- Chlamydia caviae (strain ATCC VR-813 / DSM 19441 / 03DC25 / GPIC) (Chlamydophila caviae): fabZ (Q820F1)
- Chlamydia felis (strain Fe/C-56) (Chlamydophila felis): fabZ (Q252U9)
- Chlamydia muridarum (strain MoPn / Nigg): fabZ (Q9PJL0)
- Chlamydia pneumoniae (Chlamydophila pneumoniae): fabZ (Q9Z7Q3)
- Chlamydia trachomatis serovar A (strain ATCC VR-571B / DSM 19440 / HAR-13): fabZ (Q3KLG5)
- Chlamydia trachomatis serovar D (strain ATCC VR-885 / DSM 19411 / UW-3/Cx): fabZ (O84537)
- Chlamydia trachomatis serovar L2 (strain ATCC VR-902B / DSM 19102 / 434/Bu): fabZ (B0B8A6)
- Chlamydia trachomatis serovar L2b (strain UCH-1/proctitis): fabZ (B0B9Y5)
- Chlorobaculum tepidum (strain ATCC 49652 / DSM 12025 / NBRC 103806 / TLS) (Chlorobium tepidum): lpxC/fabZ (Q8KBX0)
- Chloroflexus aggregans (strain MD-66 / DSM 9485): fabZ (B8GBH2)
- Chloroflexus aurantiacus (strain ATCC 29364 / DSM 637 / Y-400-fl): fabZ (B9LCV3)
- Chloroflexus aurantiacus (strain ATCC 29366 / DSM 635 / J-10-fl): fabZ (A9WAA2)
- Chromobacterium violaceum (strain ATCC 12472 / DSM 30191 / JCM 1249 / CCUG 213 / NBRC 12614 / NCIMB 9131 / NCTC 9757 / MK): fabZ (Q7NVY3)
- Chromohalobacter israelensis (strain ATCC BAA-138 / DSM 3043 / CIP 106854 / NCIMB 13768 / 1H11) (Chromohalobacter salexigens): fabA (Q1R0D9), fabZ (Q1R022)
- Citrobacter koseri (strain ATCC BAA-895 / CDC 4225-83 / SGSC4696): fabA (A8AIC5)
- Clostridioides difficile (strain 630) (Peptoclostridium difficile): fabZ (Q18CL9)
- Clostridium acetobutylicum (strain ATCC 824 / DSM 792 / JCM 1419 / IAM 19013 / LMG 5710 / NBRC 13948 / NRRL B-527 / VKM B-1787 / 2291 / W): fabZ (Q97DA9)
- Clostridium beijerinckii (strain ATCC 51743 / NCIMB 8052) (Clostridium acetobutylicum): fabZ (A6LSC8)
- Clostridium botulinum (strain 657 / Type Ba4): fabZ (C3KWF0)
- Clostridium botulinum (strain ATCC 19397 / Type A): fabZ (A7FPN7)
- Clostridium botulinum (strain Alaska E43 / Type E3): fabZ (B2V3S4)
- Clostridium botulinum (strain Eklund 17B / Type B): fabZ (B2THK9)
- Clostridium botulinum (strain Hall / ATCC 3502 / NCTC 13319 / Type A): fabZ (A5I7X1)
- Clostridium botulinum (strain Kyoto / Type A2): fabZ (C1FNK0)
- Clostridium botulinum (strain Langeland / NCTC 10281 / Type F): fabZ (A7GJJ2)
- Clostridium botulinum (strain Loch Maree / Type A3): fabZ (B1KU67)
- Clostridium botulinum (strain Okra / Type B1): fabZ (B1IH50)
- Clostridium kluyveri (strain ATCC 8527 / DSM 555 / NBRC 12016 / NCIMB 10680 / K1): fabZ (A5N4E8)
- Clostridium kluyveri (strain NBRC 12016): fabZ (B9DY11)
- Clostridium novyi (strain NT): fabZ (A0PXC3)
- Clostridium perfringens (strain 13 / Type A): fabZ (Q8XLG8)
- Clostridium perfringens (strain ATCC 13124 / DSM 756 / JCM 1290 / NCIMB 6125 / NCTC 8237 / Type A): fabZ (Q0TRG5)
- Clostridium perfringens (strain SM101 / Type A): fabZ (Q0STU4)
- Clostridium tetani (strain Massachusetts / E88): fabZ (Q899N7)
- Cochliobolus carbonum (Maize leaf spot fungus) (Bipolaris zeicola): TOXC (Q92215)
- Colwellia psychrerythraea (strain 34H / ATCC BAA-681) (Vibrio psychroerythus): fabA (Q47Z14), fabZ (Q485F9)
- Coxiella burnetii (strain CbuG_Q212) (Coxiella burnetii (strain Q212)): fabZ (B6J167)
- Coxiella burnetii (strain CbuK_Q154) (Coxiella burnetii (strain Q154)): fabZ (B6J8K8)
- Coxiella burnetii (strain Dugway 5J108-111): fabZ (A9KC35)
- Coxiella burnetii (strain RSA 331 / Henzerling II): fabZ (A9NC99)
- Coxiella burnetii (strain RSA 493 / Nine Mile phase I): fabZ (Q820W7)
- Cronobacter sakazakii (strain ATCC BAA-894) (Enterobacter sakazakii): fabA (A7MEX0), fabZ (A7MI19)
- Cupriavidus metallidurans (strain ATCC 43123 / DSM 2839 / NBRC 102507 / CH34) (Ralstonia metallidurans): fabZ (Q1LNE7)
- Cupriavidus necator (strain ATCC 17699 / DSM 428 / KCTC 22496 / NCIMB 10442 / H16 / Stanier 337) (Ralstonia eutropha): fabZ (Q0KA27)
- Cupriavidus pinatubonensis (strain JMP 134 / LMG 1197) (Cupriavidus necator (strain JMP 134)): fabZ (Q470E8)
- Cupriavidus taiwanensis (strain DSM 17343 / BCRC 17206 / CCUG 44338 / CIP 107171 / LMG 19424 / R1) (Ralstonia taiwanensis (strain LMG 19424)): fabZ (B3R2A6)
- Dechloromonas aromatica (strain RCB): fabZ (Q47F81)
- Deinococcus geothermalis (strain DSM 11300 / CIP 105573 / AG-3a): fabZ (Q1IZ55)
- Deinococcus radiodurans (strain ATCC 13939 / DSM 20539 / JCM 16871 / CCUG 27074 / LMG 4051 / NBRC 15346 / NCIMB 9279 / VKM B-1422 / R1): fabZ (Q9RVF5)
- Desulforamulus reducens (strain ATCC BAA-1160 / DSM 100696 / MI-1) (Desulfotomaculum reducens): fabZ (A4J952)
- Desulfotalea psychrophila (strain LSv54 / DSM 12343): fabZ (Q6AJ07)
- Dichelobacter nodosus (strain VCS1703A): fabZ (A5EV60)
- Dinoroseobacter shibae (strain DSM 16493 / NCIMB 14021 / DFL 12): fabZ (A8LK44)
- Dothistroma septosporum (strain NZE10 / CBS 128990) (Red band needle blight fungus) (Mycosphaerella pini): hexB (M2XHU6)
- Ectopseudomonas mendocina (strain ymp) (Pseudomonas mendocina): fabA (A4XV59), fabZ (A4XWT0)
- Edwardsiella ictaluri (strain 93-146): fabA (C5BD83)
- Ehrlichia canis (strain Jake): fabZ (Q3YQV9)
- Ehrlichia chaffeensis (strain ATCC CRL-10679 / Arkansas): fabZ (Q2GFC5)
- Ehrlichia ruminantium (strain Gardel): fabZ (Q5FGI7)
- Ehrlichia ruminantium (strain Welgevonden): fabZ (Q5HA53)
- Enterobacter sp. (strain 638): fabA (A4W8W6), fabZ (A4W6S5)
- Enterococcus faecalis (strain ATCC 700802 / V583): fabZ1 (Q820V3), fabZ2 (Q820T5)
- Erwinia tasmaniensis (strain DSM 17950 / CFBP 7177 / CIP 109463 / NCPPB 4357 / Et1/99): fabA (B2VDE7), fabZ (B2VHX7)
- Erythrobacter litoralis (strain HTCC2594): fabZ (Q2NBT4)
- Escherichia coli (strain 55989 / EAEC): fabA (B7LE54), fabZ (B7LGP2)
- Escherichia coli (strain ATCC 8739 / DSM 1576 / NBRC 3972 / NCIMB 8545 / WDCM 00012 / Crooks): fabA (B1IVX8), fabZ (B1IQG1)
- Escherichia coli (strain K12 / DH10B): fabA (B1X8Q8), fabZ (B1XD49)
- Escherichia coli (strain K12 / MC4100 / BW2952): fabA (C4ZQ80), fabZ (C4ZRS2)
- Escherichia coli (strain K12): fabA (P0A6Q3), fabZ (P0A6Q6)
- Escherichia coli (strain SE11): fabA (B6I928), fabZ (B6HZF4)
- Escherichia coli (strain SMS-3-5 / SECEC): fabA (B1LJQ9), fabZ (B1LGY2)
- Escherichia coli (strain UTI89 / UPEC): fabA (Q1RDR0)
- Escherichia coli O127:H6 (strain E2348/69 / EPEC): fabA (B7UN33), fabZ (B7UJ81)
- Escherichia coli O139:H28 (strain E24377A / ETEC): fabA (A7ZK57), fabZ (A7ZHS0)
- Escherichia coli O157:H7: fabA (P0A6Q4), fabZ (P0A6Q8)
- Escherichia coli O157:H7 (strain EC4115 / EHEC): fabA (B5YT84), fabZ (B5Z0F9)
- Escherichia coli O17:K52:H18 (strain UMN026 / ExPEC): fabA (B7N3B6), fabZ (B7N847)
- Escherichia coli O45:K1 (strain S88 / ExPEC): fabA (B7MHQ6), fabZ (B7MBG1)
- Escherichia coli O6:H1 (strain CFT073 / ATCC 700928 / UPEC): fabA (Q8FJ83), fabZ (P0A6Q7)
- Escherichia coli O6:K15:H31 (strain 536 / UPEC): fabA (Q0TJA7), fabZ (Q0TLF3)
- Escherichia coli O7:K1 (strain IAI39 / ExPEC): fabA (B7NM20), fabZ (B7NIE2)
- Escherichia coli O8 (strain IAI1): fabA (B7M883), fabZ (B7M1Y3)
- Escherichia coli O81 (strain ED1a): fabA (B7MS65), fabZ (B7MP40)
- Escherichia coli O9:H4 (strain HS): fabA (A7ZYQ6), fabZ (A7ZWC6)
- Escherichia fergusonii (strain ATCC 35469 / DSM 13698 / CCUG 18766 / IAM 14443 / JCM 21226 / LMG 7866 / NBRC 102419 / NCTC 12128 / CDC 0568-73): fabA (B7LNW4), fabZ (B7LW77)
- Exiguobacterium artemiae (strain DSM 17290 / CCUG 55495 / CIP 109462 / JCM 13490 / 255-15) (Exiguobacterium sibiricum): fabZ (B1YMP6)
- Exiguobacterium sp. (strain ATCC BAA-1283 / AT1b): fabZ (C4KYQ6)
- Francisella philomiragia subsp. philomiragia (strain ATCC 25017 / CCUG 19701 / FSC 153 / O#319-036): fabZ (B0TXG6)
- Francisella tularensis subsp. holarctica (strain FTNF002-00 / FTA): fabZ (A7NAP4)
- Francisella tularensis subsp. holarctica (strain LVS): fabZ (Q2A4P5)
- Francisella tularensis subsp. holarctica (strain OSU18): fabZ (Q0BN21)
- Francisella tularensis subsp. mediasiatica (strain FSC147): fabZ (B2SFX1)
- Francisella tularensis subsp. novicida (strain ATCC 15482 / CCUG 33449 / U112): fabZ (A0Q7Y1)
- Francisella tularensis subsp. tularensis (strain FSC 198): fabZ (Q14G53)
- Francisella tularensis subsp. tularensis (strain SCHU S4 / Schu 4): fabZ (Q5NEQ0)
- Francisella tularensis subsp. tularensis (strain WY96-3418): fabZ (A4IWJ5)
- Fusobacterium nucleatum subsp. nucleatum (strain ATCC 25586 / DSM 15643 / BCRC 10681 / CIP 101130 / JCM 8532 / KCTC 2640 / LMG 13131 / VPI 4355): fabZ (Q8R690)
- Gallus gallus (Chicken): FASN (P12276)
- Geobacillus kaustophilus (strain HTA426): fabZ (Q5KUM2)
- Geobacillus sp. (strain WCH70): fabZ (C5D965)
- Geobacillus thermodenitrificans (strain NG80-2): fabZ (A4ITF6)
- Geobacter metallireducens (strain ATCC 53774 / DSM 7210 / GS-15): fabZ (Q39T45)
- Geobacter sulfurreducens (strain ATCC 51573 / DSM 12127 / PCA): fabZ (P61453)
- Geotalea uraniireducens (strain Rf4) (Geobacter uraniireducens): fabZ (A5G6H7)
- Gibberella zeae (strain ATCC MYA-4620 / CBS 123657 / FGSC 9075 / NRRL 31084 / PH-1) (Wheat head blight fungus) (Fusarium graminearum): FG00037 (I1S489)
- Gillisella ampelina (strain ATCC BAA-846 / DSM 112012 / S4) (Agrobacterium vitis): fabA (B9JYL4), fabZ (B9JX24)
- Glaesserella parasuis serovar 5 (strain SH0165) (Haemophilus parasuis): fabA (B8F8M2)
- Gloeobacter violaceus (strain ATCC 29082 / PCC 7421): fabZ (Q7NJG6)
- Gluconacetobacter diazotrophicus (strain ATCC 49037 / DSM 5601 / CCUG 37298 / CIP 103539 / LMG 7603 / PAl5): fabZ (A9HKU2)
- Gluconobacter oxydans (strain 621H) (Gluconobacter suboxydans): fabZ (Q5FPY6)
- Granulibacter bethesdensis (strain ATCC BAA-1260 / CGDNIH1): fabZ (Q0BTL1)
- Haemophilus ducreyi (strain 35000HP / ATCC 700724): fabA (Q7U343), fabZ (Q7VM25)
- Haemophilus influenzae (strain 86-028NP): fabA (Q4QKK1), fabZ (Q4QLM4)
- Haemophilus influenzae (strain ATCC 51907 / DSM 11121 / KW20 / Rd): fabA (P45159), fabZ (P45012)
- Haemophilus influenzae (strain PittEE): fabZ (A5UD42)
- Haemophilus influenzae (strain PittGG): fabA (A5UEY7), fabZ (A5UII9)
- Hahella chejuensis (strain KCTC 2396): fabA (Q2S8H5), fabZ (Q2SBQ9)
- Halalkalibacterium halodurans (strain ATCC BAA-125 / DSM 18197 / FERM 7344 / JCM 9153 / C-125) (Bacillus halodurans): fabZ (Q9K6J4)
- Halorhodospira halophila (strain DSM 244 / SL1) (Ectothiorhodospira halophila (strain DSM 244 / SL1)): fabA (A1WT00), fabZ (A1WX12)
- Hamiltonella defensa subsp. Acyrthosiphon pisum (strain 5AT): fabA (C4K8W9)
- Helicobacter acinonychis (strain Sheeba): fabZ (Q17ZK2)
- Helicobacter hepaticus (strain ATCC 51449 / 3B1): fabZ (Q7U319)
- Helicobacter pylori (strain ATCC 700392 / 26695) (Campylobacter pylori): fabZ (O25928)
- Helicobacter pylori (strain DSM 105292 / G27): fabZ (B5Z920)
- Helicobacter pylori (strain HPAG1): fabZ (Q1CRN3)
- Helicobacter pylori (strain J99 / ATCC 700824) (Campylobacter pylori J99): fabZ (Q9ZJL6)
- Helicobacter pylori (strain P12): fabZ (B6JNP2)
- Helicobacter pylori (strain Shi470): fabZ (B2UVE0)
- Herminiimonas arsenicoxydans: fabZ (A4G4T2)
- Herpetosiphon aurantiacus (strain ATCC 23779 / DSM 785 / 114-95): fabZ (A9AYK6)
- Histophilus somni (strain 129Pt) (Haemophilus somnus): fabA (Q0I3F9), fabZ (Q0I4M3)
- Histophilus somni (strain 2336) (Haemophilus somnus): fabZ (B0UW60)
- Homo sapiens (Human): FASN (P49327), HTD2 (P86397)
- Hydrogenobaculum sp. (strain Y04AAS1): fabZ (B4U908)
- Hydrogenovibrio crunogenus (strain DSM 25203 / XCL-2) (Thiomicrospira crunogena): fabA (Q31E87), fabZ (Q31G53)
- Hyphomonas neptunium (strain ATCC 15444): fabA (Q0BWN5)
- Idiomarina loihiensis (strain ATCC BAA-735 / DSM 15497 / L2-TR): fabA (Q5QYY0), fabZ (Q5R0Z2)
- Jannaschia sp. (strain CCS1): fabZ (Q28PJ4)
- Janthinobacterium sp. (strain Marseille) (Minibacterium massiliensis): fabZ (A6SZP0)
- Klebsiella pneumoniae subsp. pneumoniae (strain ATCC 700721 / MGH 78578): fabA (A6T748), fabZ (A6T4Y2)
- Klebsiella variicola (strain 342) (Klebsiella pneumoniae): fabA (B5XY51), fabZ (B5Y1J1)
- Koribacter versatilis (strain Ellin345): fabZ (Q1IV59)
- Lactiplantibacillus plantarum (strain ATCC BAA-793 / NCIMB 8826 / WCFS1) (Lactobacillus plantarum): fabZ (Q88WG9)
- Lactobacillus helveticus (strain DPC 4571): fabZ (A8YXS1)
- Lactococcus lactis subsp. cremoris (strain MG1363): fabZ (A2RM26)
- Lactococcus lactis subsp. cremoris (strain SK11): fabZ (Q030J2)
- Lactococcus lactis subsp. lactis (strain IL1403) (Streptococcus lactis): fabZ1 (Q9CI03), fabZ2 (Q9CHF4)
- Laribacter hongkongensis (strain HLHK9): fabZ (C1DAE9)
- Latilactobacillus sakei subsp. sakei (strain 23K) (Lactobacillus sakei subsp. sakei): fabZ (Q38XF8)
- Lawsonia intracellularis (strain PHE/MN1-00): fabZ (Q1MPK3)
- Legionella pneumophila (strain Corby): fabZ (A5IH87)
- Legionella pneumophila (strain Lens): fabZ (Q5WZ34)
- Legionella pneumophila (strain Paris): fabZ (Q5X7N3)
- Legionella pneumophila subsp. pneumophila (strain Philadelphia 1 / ATCC 33152 / DSM 7513): fabZ (Q5ZY62)
- Levilactobacillus brevis (strain ATCC 367 / BCRC 12310 / CIP 105137 / JCM 1170 / LMG 11437 / NCIMB 947 / NCTC 947) (Lactobacillus brevis): fabZ (Q03RV0)
- Ligilactobacillus salivarius (strain UCC118) (Lactobacillus salivarius): fabZ (Q1WUR8)
- Listeria innocua serovar 6a (strain ATCC BAA-680 / CLIP 11262): fabZ (Q927W9)
- Listeria monocytogenes serotype 4a (strain HCC23): fabZ (B8DBI6)
- Listeria monocytogenes serotype 4b (strain CLIP80459): fabZ (C1KYU1)
- Listeria monocytogenes serotype 4b (strain F2365): fabZ (Q71WQ4)
- Listeria monocytogenes serovar 1/2a (strain ATCC BAA-679 / EGD-e): fabZ (Q8Y4C6)
